Compound: 2-Descarboxy-cyclo-dopa
KEGG compound C17756
Also called: Indoline-5,6-diol; 5,6-Indolinediol

[Properties]
* Formula: C8H9NO2
* Exact mass: 151.0633
* Mol weight: 151.1626

[Reactions]
* Dopamine quinone <=> 2-Descarboxy-cyclo-dopa (R08833)
* 2-Descarboxy-cyclo-dopa + Betalamic acid <=> 2-Descarboxy-betanidin + H2O (R08834)

[Pathways]
* Betalain biosynthesis (map00965)

[Cross-references]
* CAS: 29539-03-5
* PubChem: 96024083
* ChEBI: 74683
* NIKKAJI: J88.608D
